A drug

## Properties
Formula: C29H24FN7O
Exact mass: 505.2026
Mol weight: 505.54

## Efficacy
Anti-inflammatory, Antirheumatic, Wnt signalling pathway inhibitor

## Targets
CLK2
DYRK1A

This drug is Lorecivivint (USAN/INN).
KEGG drug D11588
Also called: Adavivint

## Classification
Target-based classification of drugs > Protein kinases > Serine/threonine kinases > CMGC group > CLK2
Target-based classification of drugs > Protein kinases > Serine/threonine kinases > CMGC group > DYRK1A

## Comment
Treatment of osteoarthritis

## Cross-references
CAS: 1467093-03-3
PubChem: 405226455
